Systemic Mastocytosis: Following the Tyrosine Kinase Inhibition Roadmap
Systemic Mastocytosis: Following the Tyrosine Kinase Inhibition Roadmap. Miguel Piris-Villaespesa, et al. Front Pharmacol. 2020;11:443. PMC7171446, F1

KIT activation in normal mast cells: Under normal conditions, soluble SCF binds to KIT leading to receptor dimerization and kinase domain activation, which induces the initiation of a cascade of multimolecular phosphorylation events involving a variety of intracellular signal transduction pathways such as the phosphatydylinositol triphosphate kinase (PI3K) pathway, the Janus kinase (JAK) / signal transducers and activators of transcription (STAT) pathway, and the rat sarcoma (Ras)/extracellular signal-regulated kinases (ERK) pathway (; ; ), among others. In parallel with the complex process underlying KIT activation, strict regulatory mechanisms including the monoubiquitination of KIT that occurs after KIT/SCF binding and the action of inhibitory molecules such as SHP-1, PKC, or SOCS-1 play an important role in hampering exaggerated and potentially harmful activation states of the receptor. Information about the targets of the tyrosine kinase inhibitors showing activity is illustrated. SCF, stem cell factor; WT, wild type.
